Equation: L-phenylalanine + ATP + H2O = D-phenylalanine + AMP + diphosphate + H(+)
Participants:
- L-phenylalanine [L-phenylalanine zwitterion]: CHEBI:58095; formula C9H11NO2, charge 0; SMILES [NH3+][C@@H](Cc1ccccc1)C(=O)[O-]
- ATP [ATP(4−)]: CHEBI:30616; formula C10H12N5O13P3, charge -4; SMILES Nc1ncnc2c1ncn2[C@@H]1O[C@H](COP(=O)([O-])OP(=O)([O-])OP(=O)([O-])[O-])[C@@H](O)[C@H]1O
- H2O [water]: CHEBI:15377; formula H2O, charge 0; SMILES O
- D-phenylalanine [D-phenylalanine zwitterion]: CHEBI:57981; formula C9H11NO2, charge 0; SMILES [NH3+][C@H](Cc1ccccc1)C(=O)[O-]
- AMP [adenosine 5'-monophosphate(2−)]: CHEBI:456215; formula C10H12N5O7P, charge -2; SMILES Nc1ncnc2c1ncn2[C@@H]1O[C@H](COP(=O)([O-])[O-])[C@@H](O)[C@H]1O
- diphosphate [diphosphate(3−)]: CHEBI:33019; formula HO7P2, charge -3; SMILES O=P([O-])([O-])OP(=O)([O-])O
- H(+) [hydron]: CHEBI:15378; formula H, charge 1; SMILES [H+]
Reaction SMILES (left to right): [NH3+][C@@H](CC1=CC=CC=C1)C(=O)[O-].NC1=NC=NC2=C1N=CN2[C@@H]1O[C@H](COP(=O)([O-])OP(=O)([O-])OP(=O)([O-])[O-])[C@@H](O)[C@H]1O.[H]O[H]>>[NH3+][C@H](CC1=CC=CC=C1)C(=O)[O-].NC1=NC=NC2=C1N=CN2[C@@H]1O[C@H](COP(=O)([O-])[O-])[C@@H](O)[C@H]1O.O=P([O-])([O-])OP(=O)([O-])O.[H+]
Status: approved, chemically balanced.

Enzymes curated in Swiss-Prot (5 proteins, 4 organisms):
- Aneurinibacillus migulanus (Bacillus migulanus): grsA (P0C061)
- Bacillus licheniformis: bacC (O68008)
- Brevibacillus brevis (Bacillus brevis): grsA (P0C062)
- Brevibacillus parabrevis: tycB (O30408); tycA (P09095)

Literature: PMID:7718566

Enzyme classification: EC 5.1.1.11, phenylalanine racemase (ATP-hydrolyzing)
Gene Ontology function: GO:0047462 phenylalanine racemase (ATP-hydrolyzing) activity
Cross-references: MetaCyc 5.1.1.11-RXN; KEGG R00686
Rhea entry RHEA:20201.
